Reaction: glutarate (MNXM1021) [side 1] + 3 Na(+) (MNXM27) [side 1] = glutarate (MNXM1021) [side 2] + 3 Na(+) (MNXM27) [side 2]
Mass and charge balanced. Transport between compartments.
Compounds:
- glutarate (MNXM1021; chebi:30921), C5H6O4, charge -2, SMILES O=C([O-])CCCC(=O)[O-]
- Na(+) (MNXM27; chebi:29101), Na, charge 1, SMILES [Na+]

The same reaction in each source database:
- Rhea: glutarate(out) + 3 Na(+)(out) = glutarate(in) + 3 Na(+)(in)
- SABIO-RK: 3 Na+ [inside] + Glutarate [inside] <=> 3 Na+ [outside] + Glutarate [outside]

Names: 15749

Source identifiers: Rhea 71955, SABIO-RK 15749#1
MetaNetX MNXR195135
